Relations of Homo sapiens POLN in Comparative Toxicogenomics Database, through Pathway Commons
Pathway Commons computed the links between genes from records about chemicals. Many just mean that two genes share a chemical or a treatment in the cited papers.

POLN is affected by 2'-deoxyadenosine [PMID 26098310]; Arsenic [PMID 25304211]; CGP 52608 [PMID 28238834]; N(alpha)-methyl-L-tryptophan [PMID 31054353]; acrylamide [PMID 32763439]; aflatoxin B1 [PMID 30157460]; aristolochic acid A [PMID 33212167]; benzo[a]pyrene [PMID 27901495, 30157460]; bisphenol A [PMID 31601247]; diepoxybutane [PMID 26098310]; fulvestrant [PMID 31601247]; iron dichloride [PMID 35984750]; silicon dioxide [PMID 25895662].
POLN is in a complex with RORA.